CAM1 regulon
Saccharomyces cerevisiae S288C, Gene Ontology annotations (SGD)

Regulator gene: S000005969, translation elongation factor EF1B gamma

Activated targets (1):
- MXR1 (S000000844), peptide-methionine-S-sulfoxide reductase: target of core promoter sequence-specific DNA binding, direct assay, PMID 12824466; target of positive regulation of transcription by RNA polymerase II, mutant phenotype, PMID 12824466
